Type: protein
Organism: Homo sapiens

Targets:
- [this protein] up-regulates ADAM15 by phosphorylation at Tyr715, Tyr735. PMID 11741929
- [this protein] up-regulates the activity of BCR-ABL (fusion protein) by phosphorylation at Tyr730, Tyr832, Tyr875, Tyr788, Tyr798, Tyr775, Tyr845. PMID 16912036
- [this protein] up-regulates BCR-ABL (fusion protein) by phosphorylation at Tyr177. PMID 9407116
- [this protein] up-regulates the activity of CSF3R by phosphorylation at Tyr787, Tyr752. PMID 9790917
- [this protein] up-regulates ELMO1 by phosphorylation at Tyr720, Tyr511, Tyr216, Tyr395, Tyr18. PMID 15952790
- [this protein] up-regulates the activity of GLI1 by phosphorylation. PMID 26619401
- [this protein] up-regulates [this protein] by phosphorylation at Tyr411. PMID 10934191
- [this protein] up-regulates the activity of [this protein] by phosphorylation at Tyr411, Tyr51. PMID 10934191
- [this protein] up-regulates the activity of PLCG1 by phosphorylation at Tyr1253, Tyr783, Tyr771. PMID 7682059
- [this protein] up-regulates the activity of PLCG2 by phosphorylation at Tyr759, Tyr753. PMID 7682059
- [this protein] up-regulates RAPGEF1 by phosphorylation at Tyr504. PMID 24396067
- [this protein] up-regulates the activity of STAT3 by phosphorylation at Tyr705. PMID 12244095
- [this protein] up-regulates the activity of WAS by phosphorylation at Tyr291. PMID 12235133
- [this protein] down-regulates [this protein] by phosphorylation at Tyr522. PMID 10934191
- [this protein] down-regulates the activity of TBK1 by phosphorylation at Tyr354, Tyr394. PMID 28618271
- [this protein] acts, with unknown effect, on ADAM15 by phosphorylation at Tyr715. PMID 11741929
- [this protein] acts, with unknown effect, on CBL by phosphorylation. PMID 10092522

Regulator: HCK
Identifier: P08631
Protein name: Tyrosine-protein kinase HCK